Atp6v1b2 (MGI:MGI:109618)
Organism: Mus musculus
Type: Gene Ontology causal activity model

Other statements:
- Atp6v1b2 (located in apical plasma membrane) [PMID 22245629]